4-cyano-N-(2-(1-cyclohexen-1-yl)-4-(1-((dimethylamino)acetyl)-4-piperidinyl)phenyl)-1H-imidazole-2-carboxamide
Mus musculus, Comparative Toxicogenomics Database, MeSH C549569

Interactions in context:
- 4-cyano-N-(2-(1-cyclohexen-1-yl)-4-(1-((dimethylamino)acetyl)-4-piperidinyl)phenyl)-1H-imidazole-2-carboxamide inhibits the reaction [CSF1 protein results in increased expression of FOS mRNA] (PMID 22039836)

Effects on cell and tissue processes:
- 4-cyano-N-(2-(1-cyclohexen-1-yl)-4-(1-((dimethylamino)acetyl)-4-piperidinyl)phenyl)-1H-imidazole-2-carboxamide inhibits the reaction [CSF1 protein results in increased cell population proliferation], in Bone Marrow, Macrophages (PMID 22039836)
